CMA1
Organism: Homo sapiens
Modification: cleavage
Protein name: Chymase

Substrates and sites (the sources may list a subunit or partner of the modifying enzyme):
- EDN1: Tyr83 [SIGNOR; PMID 9257865]
- EDN3: Tyr127 [SIGNOR; PMID 9257865]
- MMP1: Leu102 [HPRD; PMID 8027075]